MNXR183122: reaction in the MetaNetX namespace

Reaction: GDP + a neolactoside VI(2)-alpha-Fuc,IV(6)-beta-[Fuc-alpha-(1->2)-Gal-beta-(1->4)-GlcNAc]-nLc6Cer(d18:1(4E)) = GDP-L-fucose + (Gal)4 (Glc)1 (GlcNAc)3 (LFuc)1 (Cer)1
Not balanced or not checked.

The same reaction in each source database:
- ModelSEED rxn39658: GDP-L-fucose + (Gal)4(Glc)1(GlcNAc)3(LFuc)1(Cer)1 = GDP + (Gal)4(Glc)1(GlcNAc)3(LFuc)2(Cer)1
